Organism: Salmonella paratyphi A (strain ATCC 9150 / SARB42)

Member: Uronate isomerase, gene uxaC (SPA3005), UniProt Q5PMP8, EC 5.3.1.12
  D-glucuronate = D-fructuronate [RHEA:13049]
  aldehydo-D-galacturonate = keto-D-tagaturonate [RHEA:27702]
  Evidence for the pathway: by sequence model
Member: Mannonate dehydratase, gene uxuA (SPA3003), UniProt Q5PMP2, EC 4.2.1.8
  D-mannonate = 2-dehydro-3-deoxy-D-gluconate + H2O [RHEA:20097]
  Cofactors: Fe(2+), Mn(2+)
  Function: Catalyzes the dehydration of D-mannonate.
  Evidence for the pathway: by sequence model

Pathway: pentose and glucuronate interconversion (carbohydrate metabolism) in Salmonella paratyphi A (strain ATCC 9150 / SARB42).
